nup58 (ZFIN:ZDB-GENE-040426-2326)
GO-CAM causal activity model. Organism: Danio rerio.

Other statements:
- nup58 (part of nuclear pore) [PMID 18507824]